MNXR178056: WEH

Reaction: Long-Chain-Carboxylates + a long-chain fatty alcohol = Wax-Esters + H2O
Not balanced or not checked.
Compounds:
- Long-Chain-Carboxylates (MNXM528006; seedM:cpd27422), CHO2*, charge 0, SMILES [*]C(=O)O[H]
- a long-chain fatty alcohol (MNXM731259; metacycM:Long-chain-alcohols), C13H27O*, charge 0, SMILES [*]CCCCCCCCCCCCCO
- Wax-Esters (MNXM722533; seedM:cpd28335), C26H50O2*2, charge 0, SMILES [*]CCCCCCCCCCCCCOC(=O)CCCCCCCCCCCC[*]
- H2O (WATER; mnx:WATER), H2O, charge 0, SMILES [H]O[H]
EC numbers: 3.1.1.50 (wax-ester hydrolase)

The same reaction in each source database:
- ModelSEED rxn27444 (WEH; WAX-ESTER-HYDROLASE-RXN.c; jojoba wax esterase; wax-ester acylhydrolase; wax-ester hydrolase): H2O + Wax-Esters = H+ + Long-Chain-Carboxylates + Long-chain-alcohols
